One subsystem of Moore2023 - Gloeocapsopsis dulcis model  (BioModels MODEL2303050001), a genome-scale metabolic model of Gloeocapsopsis dulcis: 1 reaction.
The model assigns no subsystems; reactions are grouped by the KEGG pathway of their KEGG reaction, so a group may be only a fragment of its pathway.

1. Acetyl-CoA:carbon-dioxide ligase (ADP-forming), EC 6.4.1.2
   ATP + Acetyl-CoA + H2CO3 → ADP + Phosphate + H+ + Malonyl-CoA  (cytosol)

Subsystem: Aflatoxin biosynthesis